Class: G protein-coupled receptor

Ligands:
- AYPGKF-NH2 (agonist, full agonist, selective; human)
- GYPGKF-NH2 (agonist, full agonist, selective; human)
- GYPGQV-NH2 (agonist, full agonist, selective; human)
- BMS-986120 (antagonist, selective; pIC50 9.3; human; PMID 28053157, 35729784)
- BMS-986141 (antagonist, selective; pIC50 9.3; human; PMID 35729784)
- ML354 (antagonist, selective; pIC50 6.8; human; PMID 25176330)
- P4pal-10 (antagonist, selective; human; PMID 12357249)
- RAG8 (antagonist, selective; human; PMID 28126849)
- UDM-001651 (antagonist; pIC50 8.6; human; PMID 31246024)
- YD-3 (antagonist, selective; pIC50 6.9; human; PMID 25176330)

Rank order of potency: thrombin, trypsin, cathepsin G (Human)
Rank order of potency: thrombin, trypsin, cathepsin G (Mouse)
Rank order of potency: thrombin, trypsin, cathepsin G (Rat)

Target: PAR4
Family: Proteinase-activated receptors
Genes: human F2RL3; mouse F2rl3; rat F2rl3